Possible Homo sapiens genes, matched automatically to the figure's text: KHK, XDH, LPL, SIRT1, HMGCR, TXNIP, FASN, TNF, EGR1, KLF5, ACACA, FOS

Caption: Pathway figure showing how energy metabolism (a) and metabolic health (b) are affected by 55 mM glucose, fructose and l-arabinose (5 well-replicates spread over 3–5 independent plates per condition). Bold arrows next to a gene or pathway indicate that they are significantly (p < 0.05 following corrections for multiple comparison) impacted by 24-h sugar exposure: green (downregulation compared to mannitol), red (upregulation compared to mannitol) or blue (significantly higher for the sugar stated above versus below the arrow) [,,,,,,,,,,,,,,,].
Paper: Metabolism and Health Effects of Rare Sugars in a CACO-2/HepG2 Coculture Model. Amar van Laar, et al. Nutrients. 2022 Feb;14(3):611. PMC8839664, F6
Pathway figure: Metabolism and Health Effects of Rare Sugars in a CACO-2/HepG2 Coculture Model
